MNXR190314: 15-cis-phytoene:acceptor oxidoreductase (zeta-carotene-forming)

Reaction: 2 AH2 (MNXM1102421) + all-trans-zeta-carotene (MNXM726184) = 15-cis-phytoene (MNXM1370262) + 2 A (MNXM35)
Not balanced or not checked.
Compounds:
- AH2 (MNXM1102421; seedM:cpd11610)
- all-trans-zeta-carotene (MNXM726184; chebi:28068), C40H60, charge 0, SMILES CC(C)=CCC/C(C)=C/CC/C(C)=C/C=C/C(C)=C/C=C/C=C(C)/C=C/C=C(\C)CC/C=C(\C)CCC=C(C)C
- 15-cis-phytoene (MNXM1370262; chebi:27787), C40H64, charge 0, SMILES CC(C)=CCC/C(C)=C/CC/C(C)=C/CC/C(C)=C/C=C\C=C(/C)CC/C=C(\C)CC/C=C(\C)CCC=C(C)C
- A (MNXM35; chebi:13193), H4*, charge 0, SMILES [H][*]([H])([H])[H]
EC numbers: 1.3.99.29 (phytoene desaturase (zeta-carotene-forming))

The same reaction in each source database:
- ModelSEED rxn16539 (15-cis-phytoene:acceptor oxidoreductase (zeta-carotene-forming); R09693): 15-cis-Phytoene + 2 A = zeta-Carotene + 2 AH2
